Mannan Metabolism in Thermotoga maritima MSB8
Subsystem of OptFlux repository model iTZ479, a genome-scale metabolic model of Thermotoga maritima MSB8. It holds 13 reactions and 6 genes.

1. hydrolysis of galactomannan (GALMAN4)
   galactomannan(n=4 repeat units mannose, alpha-1,4 man) + 3 H2O -> D-Galactose + 3 D-Mannose  (cytoplasm)
   Genes: TM_1751 and TM_1752 and TM_1192 and TM_1624

2. hydrolysis of galactomannan (GALMAN6)
   galactomannan(n=6 repeat units mannose, alpha-1,4 man) + 5 H2O -> 2 D-Galactose + 4 D-Mannose  (cytoplasm)
   Genes: TM_1751 and TM_1752 and TM_1192 and TM_1624

3. hydrolysis of galactomannan (extracellular) (GALMAN600a_e)
   galactomannan (n=600 repeat units mannose, alpha-1,4 man) + 149 H2O -> 150 galactomannan(n=4 repeat units mannose, alpha-1,4 man)  (extracellular)
   Genes: TM_1227

4. hydrolysis of galactomannan (extracellular) (GALMAN600b_e)
   galactomannan (n=600 repeat units mannose, alpha-1,4 man) + 99 H2O -> 100 galactomannan(n=6 repeat units mannose, alpha-1,4 man)  (extracellular)
   Genes: TM_1227

5. hydrolysis of galactomannan (extracellular) (GALMAN600c_e)
   galactomannan (n=600 repeat units mannose, alpha-1,4 man) + 124 H2O -> 75 galactomannan(n=4 repeat units mannose, alpha-1,4 man) + 50 galactomannan(n=6 repeat units mannose, alpha-1,4 man)  (extracellular)
   Genes: TM_1227

6. hydrolysis of glucomannan (GLCMAN4)
   glucomannan (n=4 repeat units, glc beta-1,4 man) + 3 H2O -> D-Glucose + 3 D-Mannose  (cytoplasm)
   Genes: TM_1751 and TM_1752 and TM_1624

7. hydrolysis of glucomannan (GLCMAN6)
   glucomannan (n=6 repeat units, glc beta-1,4 man) + 5 H2O -> 2 D-Glucose + 4 D-Mannose  (cytoplasm)
   Genes: TM_1751 and TM_1752 and TM_1624

8. hydrolysis of glucomannan (extracellular) (GLCMAN600a_e)
   glucomannan (n=600 repeat units, glc beta-1,4 man) + 149 H2O -> 150 glucomannan (n=4 repeat units, glc beta-1,4 man)  (extracellular)
   Genes: TM_0305 and TM_1227

9. hydrolysis of glucomannan (extracellular) (GLCMAN600b_e)
   glucomannan (n=600 repeat units, glc beta-1,4 man) + 99 H2O -> 100 glucomannan (n=6 repeat units, glc beta-1,4 man)  (extracellular)
   Genes: TM_0305 and TM_1227

10. hydrolysis of glucomannan (extracellular) (GLCMAN600c_e)
   glucomannan (n=600 repeat units, glc beta-1,4 man) + 124 H2O -> 75 glucomannan (n=4 repeat units, glc beta-1,4 man) + 50 glucomannan (n=6 repeat units, glc beta-1,4 man)  (extracellular)
   Genes: TM_0305 and TM_1227

11. mannase (MANA3)
   H2O + mannotetraose -> D-Mannose + mannotriose (beta-1,4)  (cytoplasm)
   Genes: TM_1624

12. mannase (MANA2)
   H2O + mannotriose (beta-1,4) -> D-Mannose + Mannobiose (beta-1,4)  (cytoplasm)
   Genes: TM_1624

13. mannase (MANA1)
   H2O + Mannobiose (beta-1,4) -> 2 D-Mannose  (cytoplasm)
   Genes: TM_1624

Genes: TM_1751, TM_1752, TM_1192, TM_1624, TM_1227, TM_0305